SynGO synapse annotation of Rps6kb1
Organism: Rattus norvegicus
Type: Gene Ontology causal activity model
Rationale: KS6B1 was detected in the synaptic plasma membrane fraction and in reduced amounts in dendritic lipid raft and postsynaptic density fractions.. Experimental description: "Synaptic plasma membrane (SPM), postsynaptic density (PSD) and dendritic lipid raft fractions were prepared from the forebrains of Wistar rats (6 weeks old, male)..." p. 169
Gene products: Rps6kb1

Annotated activities:
1. activity of Rps6kb1 [PMID 12711090]
   occurs in: synapse (part of forebrain) [PMID 12711090]